Lag3
Organism: Homo sapiens
Source: ICELLNET, subfamily

Members (15):
- CLEC4G, FGL1, HLA-DPA1, HLA-DPB1, HLA-DQA1, HLA-DQA2, HLA-DQB1, HLA-DQB2, HLA-DRA, HLA-DRB1, HLA-DRB3, HLA-DRB4, HLA-DRB5, LAG3, LGALS3